Rosiglitazone (part 4 of 7)
Mus musculus, Comparative Toxicogenomics Database, MeSH D000077154

- Rosiglitazone inhibits the reaction [Particulate Matter results in increased expression of IL1B protein] (PMID 35670047)
- [Dexamethasone co-treated with Rosiglitazone co-treated with 1-Methyl-3-isobutylxanthine co-treated with INS1 protein] results in decreased expression of IL1RL1 mRNA (PMID 16054899)
- IL4 affects the susceptibility to Rosiglitazone (PMID 17950491)
- Rosiglitazone inhibits the reaction [Bleomycin results in increased expression of IL4 mRNA] (PMID 30033591)
- Rosiglitazone inhibits the reaction [Toluene 2,4-Diisocyanate results in increased expression of IL4 protein] (PMID 17015710)
- Rosiglitazone inhibits the reaction [Toluene 2,4-Diisocyanate results in increased expression of IL5 protein] (PMID 17015710)
- Mifepristone inhibits the reaction [Rosiglitazone inhibits the reaction [Lipopolysaccharides results in increased expression of IL6 mRNA]] (PMID 15684043)
- [Rosiglitazone co-treated with Dietary Fats co-treated with Dietary Sugars] results in decreased expression of IL6 mRNA (PMID 28611668)
- Rosiglitazone inhibits the reaction [Alloxan results in increased expression of and results in increased secretion of IL6 protein] (PMID 25887267)
- Rosiglitazone inhibits the reaction [Bleomycin results in increased expression of IL6 mRNA] (PMID 30033591)
- Rosiglitazone inhibits the reaction [[Dietary Fats co-treated with Dietary Sugars] results in increased expression of IL6 protein] (PMID 28611668)
- Rosiglitazone inhibits the reaction [Ethanol results in increased expression of IL6 mRNA] (PMID 22173916)
- Rosiglitazone inhibits the reaction [Lipopolysaccharides results in increased expression of IL6 mRNA] (PMID 15684043)
- Rosiglitazone inhibits the reaction [Lipopolysaccharides results in increased secretion of IL6 protein] (PMID 15684043)
- Rosiglitazone inhibits the reaction [Nelfinavir results in increased expression of IL6 mRNA] (PMID 15865214)
- Rosiglitazone inhibits the reaction [Particulate Matter results in increased expression of IL6 protein] (PMID 35670047)
- Rosiglitazone inhibits the reaction [Ritonavir results in increased expression of IL6 mRNA] (PMID 15865214)
- Rosiglitazone inhibits the reaction [Saquinavir results in increased expression of IL6 mRNA] (PMID 15865214)
- 2-chloro-5-nitrobenzanilide inhibits the reaction [[Rosiglitazone co-treated with 1-Methyl-3-isobutylxanthine co-treated with INS protein] results in increased expression of LPL mRNA] (PMID 27273607)
- 2-chloro-5-nitrobenzanilide inhibits the reaction [[Rosiglitazone co-treated with 1-Methyl-3-isobutylxanthine co-treated with INS protein] results in increased expression of LPL protein] (PMID 27273607)
- [Dexamethasone co-treated with 1-Methyl-3-isobutylxanthine co-treated with INS protein co-treated with Indomethacin co-treated with Rosiglitazone co-treated with Triiodothyronine] results in increased expression of KCNMA1 mRNA (PMID 27605626)
- [Dexamethasone co-treated with 1-Methyl-3-isobutylxanthine co-treated with INS protein co-treated with Indomethacin co-treated with Rosiglitazone co-treated with Triiodothyronine] results in increased expression of KCNMA1 protein (PMID 27605626)
- [Dexamethasone co-treated with 1-Methyl-3-isobutylxanthine co-treated with INS protein co-treated with Indomethacin co-treated with Rosiglitazone co-treated with Triiodothyronine] results in increased expression of SLC2A4 mRNA (PMID 27605626)
- [Dexamethasone co-treated with 1-Methyl-3-isobutylxanthine co-treated with INS protein co-treated with Indomethacin co-treated with Rosiglitazone co-treated with Triiodothyronine] results in increased expression of SLC2A4 protein (PMID 27605626)
- [Dexamethasone co-treated with 1-Methyl-3-isobutylxanthine co-treated with INS protein co-treated with Rosiglitazone] results in increased expression of SLC2A4 protein (PMID 26164185)
- [Dexamethasone co-treated with Rosiglitazone co-treated with INS protein] results in increased expression of SOD1 mRNA (PMID 11916924)
- [INS protein co-treated with Dexamethasone co-treated with 1-Methyl-3-isobutylxanthine co-treated with Rosiglitazone co-treated with Indomethacin] results in increased activity of NFE2L2 protein (PMID 33412187)
- [INS protein co-treated with Dexamethasone co-treated with 1-Methyl-3-isobutylxanthine co-treated with Rosiglitazone co-treated with Indomethacin] results in increased expression of NQO1 mRNA (PMID 33412187)
- [INS protein co-treated with Dexamethasone co-treated with 1-Methyl-3-isobutylxanthine co-treated with Rosiglitazone co-treated with Indomethacin] results in increased expression of PPARG mRNA (PMID 33412187)
- [INS protein co-treated with Dexamethasone co-treated with 1-Methyl-3-isobutylxanthine co-treated with Rosiglitazone co-treated with Indomethacin] results in increased expression of PPARG mRNA alternative form (PMID 33412187)
- [INS protein co-treated with Dexamethasone co-treated with 1-Methyl-3-isobutylxanthine co-treated with Rosiglitazone co-treated with Indomethacin] results in increased expression of PPARG protein (PMID 33412187)
- Rifampin inhibits the reaction [[INS protein co-treated with Dexamethasone co-treated with 1-Methyl-3-isobutylxanthine co-treated with Rosiglitazone co-treated with Indomethacin] results in increased expression of PPARG mRNA] (PMID 33412187)
- Rifampin inhibits the reaction [[INS protein co-treated with Dexamethasone co-treated with 1-Methyl-3-isobutylxanthine co-treated with Rosiglitazone co-treated with Indomethacin] results in increased expression of PPARG mRNA alternative form] (PMID 33412187)
- Rifampin inhibits the reaction [[INS protein co-treated with Dexamethasone co-treated with 1-Methyl-3-isobutylxanthine co-treated with Rosiglitazone co-treated with Indomethacin] results in increased expression of PPARG protein] (PMID 33412187)
- Rosiglitazone affects the susceptibility to [INS protein co-treated with 1-Methyl-3-isobutylxanthine co-treated with Dexamethasone] (PMID 29288687)
- [Rosiglitazone affects the susceptibility to [INS protein co-treated with 1-Methyl-3-isobutylxanthine co-treated with Dexamethasone]] which results in decreased expression of LEP mRNA (PMID 29288687)
- [Rosiglitazone affects the susceptibility to [INS protein co-treated with 1-Methyl-3-isobutylxanthine co-treated with Dexamethasone]] which results in decreased expression of PLIN1 mRNA (PMID 29288687)
- [Rosiglitazone affects the susceptibility to [INS protein co-treated with 1-Methyl-3-isobutylxanthine co-treated with Dexamethasone]] which results in decreased expression of SERPINA3K mRNA (PMID 29288687)
- [Rosiglitazone affects the susceptibility to [INS protein co-treated with 1-Methyl-3-isobutylxanthine co-treated with Dexamethasone]] which results in decreased expression of SLC7A10 mRNA (PMID 29288687)
- [Rosiglitazone affects the susceptibility to [INS protein co-treated with 1-Methyl-3-isobutylxanthine co-treated with Dexamethasone]] which results in decreased expression of TCF21 mRNA (PMID 29288687)
- [Rosiglitazone affects the susceptibility to [INS protein co-treated with 1-Methyl-3-isobutylxanthine co-treated with Dexamethasone]] which results in increased expression of NRF1 mRNA (PMID 29288687)
- [Rosiglitazone affects the susceptibility to [INS protein co-treated with 1-Methyl-3-isobutylxanthine co-treated with Dexamethasone]] which results in increased expression of PPARGC1A mRNA (PMID 29288687)
- [Rosiglitazone affects the susceptibility to [INS protein co-treated with 1-Methyl-3-isobutylxanthine co-treated with Dexamethasone]] which results in increased expression of PPARGC1A protein (PMID 29288687)
- [Rosiglitazone affects the susceptibility to [INS protein co-treated with 1-Methyl-3-isobutylxanthine co-treated with Dexamethasone]] which results in increased expression of PPARG mRNA (PMID 29288687)
- [Rosiglitazone affects the susceptibility to [INS protein co-treated with 1-Methyl-3-isobutylxanthine co-treated with Dexamethasone]] which results in increased expression of PPARG protein (PMID 29288687)
- [Rosiglitazone affects the susceptibility to [INS protein co-treated with 1-Methyl-3-isobutylxanthine co-treated with Dexamethasone]] which results in increased expression of PRDM16 mRNA (PMID 29288687)
- [Rosiglitazone affects the susceptibility to [INS protein co-treated with 1-Methyl-3-isobutylxanthine co-treated with Dexamethasone]] which results in increased expression of PRDM16 protein (PMID 29288687)
- [Rosiglitazone affects the susceptibility to [INS protein co-treated with 1-Methyl-3-isobutylxanthine co-treated with Dexamethasone]] which results in increased expression of SIRT1 protein (PMID 29288687)
- [Rosiglitazone affects the susceptibility to [INS protein co-treated with 1-Methyl-3-isobutylxanthine co-treated with Dexamethasone]] which results in increased expression of TFAM mRNA (PMID 29288687)
- [Rosiglitazone affects the susceptibility to [INS protein co-treated with 1-Methyl-3-isobutylxanthine co-treated with Dexamethasone]] which results in increased expression of UCP1 mRNA (PMID 29288687)
- [Rosiglitazone affects the susceptibility to [INS protein co-treated with 1-Methyl-3-isobutylxanthine co-treated with Dexamethasone]] which results in increased expression of UCP1 protein (PMID 29288687)
- [Rosiglitazone co-treated with 1-Methyl-3-isobutylxanthine co-treated with INS protein] results in increased expression of LPL mRNA (PMID 27273607)
- [Rosiglitazone co-treated with 1-Methyl-3-isobutylxanthine co-treated with INS protein] results in increased expression of LPL protein (PMID 27273607)
- Rosiglitazone inhibits the reaction [[Ascorbic Acid co-treated with beta-glycerophosphoric acid co-treated with Dexamethasone co-treated with INS protein] results in increased expression of RUNX2 mRNA] (PMID 32473317)
- Rosiglitazone inhibits the reaction [[Ascorbic Acid co-treated with beta-glycerophosphoric acid co-treated with Dexamethasone co-treated with INS protein] results in increased expression of SP7 mRNA] (PMID 32473317)
- Rosiglitazone inhibits the reaction [[Dexamethasone co-treated with 1-Methyl-3-isobutylxanthine co-treated with INS protein] results in decreased phosphorylation of PRKAA1 protein] (PMID 26164185)
- Rosiglitazone inhibits the reaction [[Dexamethasone co-treated with 1-Methyl-3-isobutylxanthine co-treated with INS protein] results in decreased phosphorylation of PRKAA2 protein] (PMID 26164185)
- Rosiglitazone promotes the reaction [[Ascorbic Acid co-treated with beta-glycerophosphoric acid co-treated with Dexamethasone co-treated with INS protein] results in increased expression of PLIN1 mRNA] (PMID 32473317)
- Rosiglitazone promotes the reaction [[Ascorbic Acid co-treated with beta-glycerophosphoric acid co-treated with Dexamethasone co-treated with INS protein] results in increased expression of PPARG mRNA] (PMID 32473317)
- Rosiglitazone promotes the reaction [[INS protein co-treated with Dexamethasone co-treated with 1-Methyl-3-isobutylxanthine] results in increased abundance of Triglycerides] (PMID 28595985)
- Rosiglitazone promotes the reaction [[INS protein co-treated with Dexamethasone co-treated with 1-Methyl-3-isobutylxanthine] results in increased expression of PPARG mRNA] (PMID 28595985, 30611848)
- [1-Methyl-3-isobutylxanthine co-treated with Rosiglitazone co-treated with INS1 protein] results in increased expression of LPL mRNA (PMID 39842701)
- [1-Methyl-3-isobutylxanthine co-treated with Rosiglitazone co-treated with INS1 protein] results in increased expression of PLIN1 mRNA (PMID 39842701)
- [1-Methyl-3-isobutylxanthine co-treated with Rosiglitazone co-treated with INS1 protein] results in increased expression of PPARG mRNA (PMID 39842701)
- [Dexamethasone co-treated with Rosiglitazone co-treated with 1-Methyl-3-isobutylxanthine co-treated with INS1 protein] results in decreased expression of KLF4 mRNA (PMID 16054899)
- [Dexamethasone co-treated with Rosiglitazone co-treated with 1-Methyl-3-isobutylxanthine co-treated with INS1 protein] results in decreased expression of KLF5 mRNA (PMID 16054899)
- [Dexamethasone co-treated with Rosiglitazone co-treated with 1-Methyl-3-isobutylxanthine co-treated with INS1 protein] results in decreased expression of LIPA mRNA (PMID 16054899)
- [Dexamethasone co-treated with Rosiglitazone co-treated with 1-Methyl-3-isobutylxanthine co-treated with INS1 protein] results in decreased expression of MARCKS mRNA (PMID 16054899)
- [Dexamethasone co-treated with Rosiglitazone co-treated with 1-Methyl-3-isobutylxanthine co-treated with INS1 protein] results in decreased expression of MFAP5 mRNA (PMID 16054899)
- [Dexamethasone co-treated with Rosiglitazone co-treated with 1-Methyl-3-isobutylxanthine co-treated with INS1 protein] results in decreased expression of MMP16 mRNA (PMID 16054899)
- [Dexamethasone co-treated with Rosiglitazone co-treated with 1-Methyl-3-isobutylxanthine co-treated with INS1 protein] results in decreased expression of MSMO1 mRNA (PMID 16054899)
- [Dexamethasone co-treated with Rosiglitazone co-treated with 1-Methyl-3-isobutylxanthine co-treated with INS1 protein] results in decreased expression of NID2 mRNA (PMID 16054899)
- [Dexamethasone co-treated with Rosiglitazone co-treated with 1-Methyl-3-isobutylxanthine co-treated with INS1 protein] results in decreased expression of OGN mRNA (PMID 16054899)
- [Dexamethasone co-treated with Rosiglitazone co-treated with 1-Methyl-3-isobutylxanthine co-treated with INS1 protein] results in decreased expression of OMD mRNA (PMID 16054899)
- [Dexamethasone co-treated with Rosiglitazone co-treated with 1-Methyl-3-isobutylxanthine co-treated with INS1 protein] results in decreased expression of PCDH7 mRNA (PMID 16054899)
- [Dexamethasone co-treated with Rosiglitazone co-treated with 1-Methyl-3-isobutylxanthine co-treated with INS1 protein] results in decreased expression of PDGFRB mRNA (PMID 16054899)
- [Dexamethasone co-treated with Rosiglitazone co-treated with 1-Methyl-3-isobutylxanthine co-treated with INS1 protein] results in decreased expression of PLAT mRNA (PMID 16054899)
- [Dexamethasone co-treated with Rosiglitazone co-treated with 1-Methyl-3-isobutylxanthine co-treated with INS1 protein] results in decreased expression of PLK2 mRNA (PMID 16054899)
- [Dexamethasone co-treated with Rosiglitazone co-treated with 1-Methyl-3-isobutylxanthine co-treated with INS1 protein] results in decreased expression of PLSCR2 mRNA (PMID 16054899)
- [Dexamethasone co-treated with Rosiglitazone co-treated with 1-Methyl-3-isobutylxanthine co-treated with INS1 protein] results in decreased expression of PLTP mRNA (PMID 16054899)
- [Dexamethasone co-treated with Rosiglitazone co-treated with 1-Methyl-3-isobutylxanthine co-treated with INS1 protein] results in decreased expression of PTGIS mRNA (PMID 16054899)
- [Dexamethasone co-treated with Rosiglitazone co-treated with 1-Methyl-3-isobutylxanthine co-treated with INS1 protein] results in decreased expression of RPS6KA4 mRNA (PMID 16054899)
- [Dexamethasone co-treated with Rosiglitazone co-treated with 1-Methyl-3-isobutylxanthine co-treated with INS1 protein] results in decreased expression of RRAS mRNA (PMID 16054899)
- [Dexamethasone co-treated with Rosiglitazone co-treated with 1-Methyl-3-isobutylxanthine co-treated with INS1 protein] results in decreased expression of SDC2 mRNA (PMID 16054899)
- [Dexamethasone co-treated with Rosiglitazone co-treated with 1-Methyl-3-isobutylxanthine co-treated with INS1 protein] results in decreased expression of SERPING1 mRNA (PMID 16054899)
- [Dexamethasone co-treated with Rosiglitazone co-treated with 1-Methyl-3-isobutylxanthine co-treated with INS1 protein] results in decreased expression of SFRP1 mRNA (PMID 16054899)
- [Dexamethasone co-treated with Rosiglitazone co-treated with 1-Methyl-3-isobutylxanthine co-treated with INS1 protein] results in decreased expression of SFRP2 mRNA (PMID 16054899)
- [Dexamethasone co-treated with Rosiglitazone co-treated with 1-Methyl-3-isobutylxanthine co-treated with INS1 protein] results in decreased expression of SLC12A2 mRNA (PMID 16054899)
- [Dexamethasone co-treated with Rosiglitazone co-treated with 1-Methyl-3-isobutylxanthine co-treated with INS1 protein] results in decreased expression of SLPI mRNA (PMID 16054899)
- [Dexamethasone co-treated with Rosiglitazone co-treated with 1-Methyl-3-isobutylxanthine co-treated with INS1 protein] results in decreased expression of SOD3 mRNA (PMID 16054899)
- [Dexamethasone co-treated with Rosiglitazone co-treated with 1-Methyl-3-isobutylxanthine co-treated with INS1 protein] results in decreased expression of SQLE mRNA (PMID 16054899)
- [Dexamethasone co-treated with Rosiglitazone co-treated with 1-Methyl-3-isobutylxanthine co-treated with INS1 protein] results in decreased expression of TAGLN mRNA (PMID 16054899)
- [Dexamethasone co-treated with Rosiglitazone co-treated with 1-Methyl-3-isobutylxanthine co-treated with INS1 protein] results in decreased expression of TGTP2 mRNA (PMID 16054899)
- [Dexamethasone co-treated with Rosiglitazone co-treated with 1-Methyl-3-isobutylxanthine co-treated with INS1 protein] results in decreased expression of THBS1 mRNA (PMID 16054899)
- [Dexamethasone co-treated with Rosiglitazone co-treated with 1-Methyl-3-isobutylxanthine co-treated with INS1 protein] results in decreased expression of THBS2 mRNA (PMID 16054899)
- [Dexamethasone co-treated with Rosiglitazone co-treated with 1-Methyl-3-isobutylxanthine co-treated with INS1 protein] results in decreased expression of TIMP1 mRNA (PMID 16054899)
- [Dexamethasone co-treated with Rosiglitazone co-treated with 1-Methyl-3-isobutylxanthine co-treated with INS1 protein] results in decreased expression of TIMP2 mRNA (PMID 16054899)
- [Dexamethasone co-treated with Rosiglitazone co-treated with 1-Methyl-3-isobutylxanthine co-treated with INS1 protein] results in decreased expression of TIMP3 mRNA (PMID 16054899)
- [Dexamethasone co-treated with Rosiglitazone co-treated with 1-Methyl-3-isobutylxanthine co-treated with INS1 protein] results in decreased expression of TNFRSF11B mRNA (PMID 16054899)
- [Dexamethasone co-treated with Rosiglitazone co-treated with 1-Methyl-3-isobutylxanthine co-treated with INS1 protein] results in decreased expression of TPM1 mRNA (PMID 16054899)
- [Dexamethasone co-treated with Rosiglitazone co-treated with 1-Methyl-3-isobutylxanthine co-treated with INS1 protein] results in decreased expression of TUBA1A mRNA (PMID 16054899)
- [Dexamethasone co-treated with Rosiglitazone co-treated with 1-Methyl-3-isobutylxanthine co-treated with INS1 protein] results in decreased expression of TUBB2A mRNA (PMID 16054899)
- [Dexamethasone co-treated with Rosiglitazone co-treated with 1-Methyl-3-isobutylxanthine co-treated with INS1 protein] results in decreased expression of TUBB3 mRNA (PMID 16054899)
- [Dexamethasone co-treated with Rosiglitazone co-treated with 1-Methyl-3-isobutylxanthine co-treated with INS1 protein] results in decreased expression of VCAM1 mRNA (PMID 16054899)
- [Dexamethasone co-treated with Rosiglitazone co-treated with 1-Methyl-3-isobutylxanthine co-treated with INS1 protein] results in decreased expression of VEGFD mRNA (PMID 16054899)
- [Dexamethasone co-treated with Rosiglitazone co-treated with 1-Methyl-3-isobutylxanthine co-treated with INS1 protein] results in decreased expression of YWHAH mRNA (PMID 16054899)
- [Dexamethasone co-treated with Rosiglitazone co-treated with 1-Methyl-3-isobutylxanthine co-treated with INS1 protein] results in increased expression of IRS2 mRNA (PMID 16054899)
- [Dexamethasone co-treated with Rosiglitazone co-treated with 1-Methyl-3-isobutylxanthine co-treated with INS1 protein] results in increased expression of KITL mRNA (PMID 16054899)
- [Dexamethasone co-treated with Rosiglitazone co-treated with 1-Methyl-3-isobutylxanthine co-treated with INS1 protein] results in increased expression of LAMB1 mRNA (PMID 16054899)
- [Dexamethasone co-treated with Rosiglitazone co-treated with 1-Methyl-3-isobutylxanthine co-treated with INS1 protein] results in increased expression of LBP mRNA (PMID 16054899)
- [Dexamethasone co-treated with Rosiglitazone co-treated with 1-Methyl-3-isobutylxanthine co-treated with INS1 protein] results in increased expression of LCN2 mRNA (PMID 16054899)
- [Dexamethasone co-treated with Rosiglitazone co-treated with 1-Methyl-3-isobutylxanthine co-treated with INS1 protein] results in increased expression of LDHB mRNA (PMID 16054899)
- [Dexamethasone co-treated with Rosiglitazone co-treated with 1-Methyl-3-isobutylxanthine co-treated with INS1 protein] results in increased expression of LGALS1 mRNA (PMID 16054899)
- [Dexamethasone co-treated with Rosiglitazone co-treated with 1-Methyl-3-isobutylxanthine co-treated with INS1 protein] results in increased expression of LPL mRNA (PMID 16054899)
- [Dexamethasone co-treated with Rosiglitazone co-treated with 1-Methyl-3-isobutylxanthine co-treated with INS1 protein] results in increased expression of MAPK4 mRNA (PMID 16054899)
- [Dexamethasone co-treated with Rosiglitazone co-treated with 1-Methyl-3-isobutylxanthine co-treated with INS1 protein] results in increased expression of MGLL mRNA (PMID 16054899)
- [Dexamethasone co-treated with Rosiglitazone co-treated with 1-Methyl-3-isobutylxanthine co-treated with INS1 protein] results in increased expression of MGST1 mRNA (PMID 16054899)
- [Dexamethasone co-treated with Rosiglitazone co-treated with 1-Methyl-3-isobutylxanthine co-treated with INS1 protein] results in increased expression of MT1 mRNA (PMID 16054899)
- [Dexamethasone co-treated with Rosiglitazone co-treated with 1-Methyl-3-isobutylxanthine co-treated with INS1 protein] results in increased expression of MT2 mRNA (PMID 16054899)
- [Dexamethasone co-treated with Rosiglitazone co-treated with 1-Methyl-3-isobutylxanthine co-treated with INS1 protein] results in increased expression of NAMPT mRNA (PMID 16054899)
- [Dexamethasone co-treated with Rosiglitazone co-treated with 1-Methyl-3-isobutylxanthine co-treated with INS1 protein] results in increased expression of ORM1 mRNA (PMID 16054899)
- [Dexamethasone co-treated with Rosiglitazone co-treated with 1-Methyl-3-isobutylxanthine co-treated with INS1 protein] results in increased expression of ORM2 mRNA (PMID 16054899)
- [Dexamethasone co-treated with Rosiglitazone co-treated with 1-Methyl-3-isobutylxanthine co-treated with INS1 protein] results in increased expression of ORM3 mRNA (PMID 16054899)
- [Dexamethasone co-treated with Rosiglitazone co-treated with 1-Methyl-3-isobutylxanthine co-treated with INS1 protein] results in increased expression of PCX mRNA (PMID 16054899)
- [Dexamethasone co-treated with Rosiglitazone co-treated with 1-Methyl-3-isobutylxanthine co-treated with INS1 protein] results in increased expression of PDK4 mRNA (PMID 16054899)
- [Dexamethasone co-treated with Rosiglitazone co-treated with 1-Methyl-3-isobutylxanthine co-treated with INS1 protein] results in increased expression of PER1 mRNA (PMID 16054899)
- [Dexamethasone co-treated with Rosiglitazone co-treated with 1-Methyl-3-isobutylxanthine co-treated with INS1 protein] results in increased expression of PLIN2 mRNA (PMID 16054899)
- [Dexamethasone co-treated with Rosiglitazone co-treated with 1-Methyl-3-isobutylxanthine co-treated with INS1 protein] results in increased expression of PLXNA2 mRNA (PMID 16054899)
- [Dexamethasone co-treated with Rosiglitazone co-treated with 1-Methyl-3-isobutylxanthine co-treated with INS1 protein] results in increased expression of POR mRNA (PMID 16054899)
- [Dexamethasone co-treated with Rosiglitazone co-treated with 1-Methyl-3-isobutylxanthine co-treated with INS1 protein] results in increased expression of PPARG mRNA (PMID 16054899)
- [Dexamethasone co-treated with Rosiglitazone co-treated with 1-Methyl-3-isobutylxanthine co-treated with INS1 protein] results in increased expression of PTP4A1 mRNA (PMID 16054899)
- [Dexamethasone co-treated with Rosiglitazone co-treated with 1-Methyl-3-isobutylxanthine co-treated with INS1 protein] results in increased expression of RASA3 mRNA (PMID 16054899)
- [Dexamethasone co-treated with Rosiglitazone co-treated with 1-Methyl-3-isobutylxanthine co-treated with INS1 protein] results in increased expression of RGS2 mRNA (PMID 16054899)
- [Dexamethasone co-treated with Rosiglitazone co-treated with 1-Methyl-3-isobutylxanthine co-treated with INS1 protein] results in increased expression of SCD1 mRNA (PMID 16054899)
- [Dexamethasone co-treated with Rosiglitazone co-treated with 1-Methyl-3-isobutylxanthine co-treated with INS1 protein] results in increased expression of SERPINA3N mRNA (PMID 16054899)
- [Dexamethasone co-treated with Rosiglitazone co-treated with 1-Methyl-3-isobutylxanthine co-treated with INS1 protein] results in increased expression of SERPINE1 mRNA (PMID 16054899)
- [Dexamethasone co-treated with Rosiglitazone co-treated with 1-Methyl-3-isobutylxanthine co-treated with INS1 protein] results in increased expression of SGK1 mRNA (PMID 16054899)
- [Dexamethasone co-treated with Rosiglitazone co-treated with 1-Methyl-3-isobutylxanthine co-treated with INS1 protein] results in increased expression of SLC4A4 mRNA (PMID 16054899)
- [Dexamethasone co-treated with Rosiglitazone co-treated with 1-Methyl-3-isobutylxanthine co-treated with INS1 protein] results in increased expression of SOD2 mRNA (PMID 16054899)
- [Dexamethasone co-treated with Rosiglitazone co-treated with 1-Methyl-3-isobutylxanthine co-treated with INS1 protein] results in increased expression of SPHK1 mRNA (PMID 16054899)
- [Dexamethasone co-treated with Rosiglitazone co-treated with 1-Methyl-3-isobutylxanthine co-treated with INS1 protein] results in increased expression of SREBF1 mRNA (PMID 16054899)
- [Dexamethasone co-treated with Rosiglitazone co-treated with 1-Methyl-3-isobutylxanthine co-treated with INS1 protein] results in increased expression of SULT1A1 mRNA (PMID 16054899)
- [Dexamethasone co-treated with Rosiglitazone co-treated with 1-Methyl-3-isobutylxanthine co-treated with INS1 protein] results in increased expression of TEAD4 mRNA (PMID 16054899)
- [Dexamethasone co-treated with Rosiglitazone co-treated with 1-Methyl-3-isobutylxanthine co-treated with INS1 protein] results in increased expression of TOB1 mRNA (PMID 16054899)
- [Dexamethasone co-treated with Rosiglitazone co-treated with 1-Methyl-3-isobutylxanthine co-treated with INS1 protein] results in increased expression of VCAN mRNA (PMID 16054899)
- [Dexamethasone co-treated with Rosiglitazone co-treated with 1-Methyl-3-isobutylxanthine co-treated with INS1 protein] results in increased expression of XDH mRNA (PMID 16054899)
- (+)-JQ1 compound inhibits the reaction [Rosiglitazone promotes the reaction [[INS1 protein co-treated with Dexamethasone co-treated with 1-Methyl-3-isobutylxanthine] results in increased expression of PPARG mRNA]] (PMID 26972250)
